Text mining of the figure suggests these Homo sapiens genes: XBP1, EIF2A, MFN2, MFN1

Caption: Crosstalk between UPR and redox signaling. ER stress occurs when ER Ca2+ is exhausted or ROS are overproduced due to cumulative load of protein misfolding and high energy demand. This in turn leads to redox regulation of UPR pathways. Cysteine oxidation of IRE1 drives a pathway switch to activation of Nrf2 and antioxidant responses. Redox-sensitive PERK also activates PI3K-AKT pathway to mitigate oxidative stress, while AKT may facilitate Nrf2 activation. IRE1 and PERK are key components of MAM for maintaining ER-mitochondria juxtaposition and ROS-dependent mitochondria apoptosis
Paper: Crosstalk between endoplasmic reticulum stress and oxidative stress: a dynamic duo in multiple myeloma. Sinan Xiong, et al. Cell Mol Life Sci. 2021;78(8):3883-3906. PMC8106603, F2
Pathway figure: Crosstalk between endoplasmic reticulum stress and oxidative stress: a dynamic duo in multiple myeloma
